Compound: Androstanediol
KEGG compound C07632
Also called: Androstane-3,17-diol

Properties
* Formula: C19H32O2
* Exact mass: 292.2402
* Mol weight: 292.46

Classification
* Compounds with biological roles > Steroids > 19-Carbon atoms > Androstane derivatives
* Lipids > ST  Sterol lipids > ST02 Steroids > ST0202 C19 steroids (androgens) and derivatives

Cross-references
* CAS: 25126-76-5
* PubChem: 9834
* ChEBI: 27727
* LIPIDMAPS: LMST02020052
* NIKKAJI: J144.119A
